EC 4.98.1.1: protoporphyrin ferrochelatase (BRENDA) (part 1 of 8)
Reaction: protoheme + 2 H+ = protoporphyrin + Fe2+
Class: Lyases > ATP-independent chelatases > Forming coordination complexes
Synonyms: chelatase, ferro-, ferro-protoporphyrin chelatase, iron chelatase, heme synthetase, heme synthase, protoheme ferro-lyase, ferrochelatase, protoheme ferrolyase, FeCH, protoporphyrin IX ferrochelatase, FeC, host red cell ferrochelatase, hFC, parasite genome-coded ferrochelatase, PfFC, protoporphyrin (IX) ferrochelatase, protoporhyrin IX ferrochelatase, FC1, PPIX ferrochelatase, HEM15, ferrochelatase I, FC2, ferrochelatase II, protohaem ferrolyase, type II ferrochelatase, protoheme lyase, hemH, HemH1, Shew_2229, HemH2, Shew_1140, frataxin, ferrochelatase 1
BRENDA pathways: heme metabolism
KEGG pathways: Biosynthesis of secondary metabolites; Porphyrin metabolism
MetaCyc pathways: heme b biosynthesis I (aerobic); heme b biosynthesis II (oxygen-independent); heme b biosynthesis V (aerobic)

Protein:
- Spinacia oleracea, Neurospora crassa, Cereibacter sphaeroides, Rattus norvegicus, Saccharomyces cerevisiae, Bos taurus, Hordeum vulgare, Gallus gallus, Novispirillum itersonii, Ovis aries, Homo sapiens, Mus musculus, Drosophila melanogaster, Bacillus subtilis, Escherichia coli, Bradyrhizobium japonicum, Pisum sativum, Haemophilus influenzae, Chironomidae, Azotobacter vinelandii, Bdellovibrio bacteriovorus, Caulobacter vibrioides, Mycobacterium tuberculosis, Myxococcus xanthus, Pseudomonas aeruginosa, Pseudomonas putida, Synechocystis sp. PCC 6803, Sus scrofa, Candida albicans, Neurospora crassa FGSC 4200, Phycomyces blakesleeanus, Phycomyces blakesleeanus NRRL1555, Rhizopus arrhizus, Rhizopus arrhizus RA 99-880, Synechocystis sp., Thermus thermophilus, Arabidopsis thaliana, Cyanidioschyzon merolae, Vibrio vulnificus [Jones 1968, Birkmayer 1969, Jones 1970a, Koller 1976, Taketani 1986, Little 1976, Tanaka 1976, Simpson 1977, Dailey 1977, Honeybourne 1979, Mailer 1980, Taketani 1981, Dailey 1982, Porra 1967, Camadro 1982, Taketani 1982, Dailey 1983, Camadro 1984, Hanson 1984, De Matteis 1985, Dailey 1986a, Dailey 1986b, Ferreira 1987, Lloyd 1996, Dailey 1994]
- further papers [Wang 1999, Hansson 1994, Jacobs 1998, Straka 1991, Hansson 1995, Sellers 1998, Sellers 1997, Nakahashi 1990, Blom 1990, Miyamoto 1994, Okuda 1994, Gora 1996, Frustaci 1992, Grzybowska 2002, Franco 2001, Cornah 2002, Franco 2000, Lu 2002, Dailey 2000, Schlor 2000, Ferreira 1999, Olsson 2002, Leung 2001, Shepherd 2006, Shi 2006b]
- further papers [Taketani 2007, Bencze 2007, Sobotka 2008, Medlock 2007a, Cobbold 2006, Wong 2006, Chen 2010, Amo 2009, Schimmel 2009, Delaby 2009, Davidson 2009, Sudhamsu 2010, Chau 2010, Crooks 2010, Hunter 2010, Idnurm 2010, Sobotka 2011, McIntyre 2011, Asuru 2012, Chau 2011, Wang 2013a, Wang 2013b, Scharfenberg 2015, Watanabe 2013, Dailey 2015]
- further papers [Kim 2018, Nakai 2016, Pazdernik 2019, Fisher 2021]
- 2 forms: soluble and particulate; Cereibacter sphaeroides [Jones 1970b]
- cucumber, overexpression of gene in Escherichia coli; Cucumis sativus [Suzuki 2000]
- ecotype Col-0; Arabidopsis thaliana [Lemke 2021]
- recombinant enzyme; Saccharomyces cerevisiae [Gora 1999]
- recombinant enzyme expressed in Escherichia coli; Mus musculus [Gora 1999]
- recombinant enzyme, expression in Saccharomyces cerevisiae; Bacillus subtilis [Gora 1999]
- two forms of enzyme, CsFeC1 and CsFeC2; Cucumis sativus [Masuda 2003]
- var. PI 177418; Lactuca sativa [King 1968]
- CNF01700 (Q5KFH8); Cryptococcus neoformans, Cryptococcus neoformans JEC21 [Idnurm 2010]
- cpfC (P32396); Bacillus subtilis, Bacillus subtilis 168 [Ferreira 1999, Lecerof 2000, Kwon 2004, Hansson 2006, Shipovskov 2005, Hansson 2007, Hansson 2011, Hunter 2011]
- F5BZ35 (isoform FC1); Nicotiana tabacum [Hey 2016]
- FC1 (P42043); Arabidopsis thaliana [Fan 2019]
- FC1 (P42043) (ferrochelatase 1); Arabidopsis thaliana [Woodson 2011]
- FECH (A0A287B3T2); Sus scrofa [Abril 2022, Abril 2021]
- FECH (O42479); Gallus gallus [Day 1998]
- fech (O57478); Xenopus laevis [Day 1998]
- Fech (P22315); Mus musculus [Franco 2005, Shi 2006a, Shi 2004]
- FECH (P22830); Homo sapiens [Wu 2001, Najahi-Missaoui 2005, Ohgari 2005, Hoggins 2007, Medlock 2007b, Medlock 2009, Miyake 2009, Asuru 2011, Hunter 2011, Wu 2016, Medlock 2021, Maio 2019]
- FECH (Q967G9) (chironomid larvae); Chironomus sp. [Leung 2004]
- FH (Q9ZR07) (cf. EC 1.16.3.1); Arabidopsis thaliana [Armas 2019]
- HEM15 (P16622); Saccharomyces cerevisiae [BRENDA reference 650118, Lange 2004]
- hem8 (Q8IFR0); Plasmodium falciparum [Varadharajan 2004]
- hemH (A3QC13), hemH (A3QF47) (hemH (A3QC13): isoform HemH2; hemH (A3QF47): isoform HemH1); Shewanella loihica, Shewanella loihica PV-4 [Qiu 2016]
- hemH (C4ZUS9); Escherichia coli [McNicholas 1997]
- hemH (P0A3D8); Brucella abortus [Almiron 2001]
- hemH (P54225); Synechocystis sp. [Storm 2013]
- hemH (P54225) (PCC 6803); Synechocystis sp. [Sobotka 2005]
- hemH (P57778); Pseudomonas fluorescens, Pseudomonas fluorescens ATCC 17400 [Baysse 2001]
- hemH (Q7MXP4); Porphyromonas gingivalis [Shepherd 2006]
- Os05g0361200 (Q0DIV0), Os09g0297000 (Q69TB1) (Os05g0361200 (Q0DIV0): ferrochelatase II; Os09g0297000 (Q69TB1): ferrochelatase I); Oryza sativa Japonica Group [Kang 2010]
- Q53FU1; Homo sapiens [Mansi 2022]
- Q9ATG8; Chlamydomonas reinhardtii, Chlamydomonas reinhardtii CC124 [van Lis 2005]

References:
[Jones 1968] Jones, O.T.G. Ferrochelatase of spinach chloroplasts (1968), Biochem. J., 107, 113-119.
[King 1968] King, R.F.G.J.; Page, E.R. Ferrochelatase of lettuce chloroplasts (1968), Biochem. J., 110, 45.
[Birkmayer 1969] Birkmayer, G.D.; Buecher, T. Ferrochelatase in wild-type and in cytoplasmatic mutants of Neurospora crassa (1969), FEBS Lett., 5, 28-30.
[Jones 1970a] Jones, M.S.; Jones, O.T.G. Properties of ferrochelatase in micro-organisms adapting to changes in growth conditions (1970), Biochem. J., 116(4), 19P.
[Jones 1970b] Jones, M.S.; Jones, O.T.G. Ferrochelatase of Rhodopseudomonas spheroides (1970), Biochem. J., 119, 453-462.
[Koller 1976] Koller, M.E.; Romslo, I.; Flatmark, T. Studies on the ferrochelatase activity of isolated rat liver mitochondria with special reference to the effect of oxidizable substrates and oxygen concentration (1976), Biochim. Biophys. Acta, 449, 480-490.
[Taketani 1986] Taketani, Sh.; Tanaka-Yoshioka, A.; Masaki, R.; Tashiro, Y.; Tokunaga, R. Association of ferrochelatase with Complex I in bovine heart mitochondria (1986), Biochim. Biophys. Acta, 883, 277-283.
[Little 1976] Little, H.N.; Jones, O.T.G. The subcellular localization and properties of the ferrochelatase of etiolated barley (1976), Biochem. J., 156, 309-314.
[Tanaka 1976] Tanaka, S.; Nagahama, S.; Takeshita, M.; Yoneyama, Y. Molecular weight estimation of protoheme ferro-lyase by radiation inactivation (1976), J. Biochem., 80, 1067-1071.
[Simpson 1977] Simpson, D.M.; Poulson, R. Effects of lipids on the activity of ferrochelatase (1977), Biochim. Biophys. Acta, 482, 461-469.
[Dailey 1977] Dailey, H.A. Purification and characterization of the membrane-bound ferrochelatase from Spirillum itersonii (1977), J. Bacteriol., 132, 302-307.
[Honeybourne 1979] Honeybourne, C.L.; Jackson, J.T.; Jones, O.T.G. The interaction of mitochondrial ferrochelatase with a range of porphyrin substrates (1979), FEBS Lett., 98, 207-210.
[Mailer 1980] Mailer, K.; Poulson, R. Ferrochelatase: isolation and purification via affinity chromatography (1980), Biochem. Biophys. Res. Commun., 96, 777-784.
[Taketani 1981] Taketani, Sh.; Tokunaga, R. Rat liver ferrochelatase. Purification, properties, and stimulation by fatty acids (1981), J. Biol. Chem., 256, 12748-12753.
[Dailey 1982] Dailey, H.A. Purification and characterization of membrane-bound ferrochelatase from Rhodopseudomonas sphaeroides (1982), J. Biol. Chem., 257, 14714-14718.
[Porra 1967] Porra, R.J.; Vitols, K.S.; Labbe, R.F.; Newton, N.A. Studies on ferrochelatase. The effects of thiols and other factors on the determination of activity (1967), Biochem. J., 104, 321-327.
[Camadro 1982] Camadro, J.M.; Labbe, P. Kinetic studies of ferrochelatase in yeast. Zinc or iron as competing substrates (1982), Biochim. Biophys. Acta, 707, 280-288.
[Taketani 1982] Taketani, S.; Tokunaga, R. Purification and substrate specificity of bovine liver-ferrochelatase (1982), Eur. J. Biochem., 127, 443-447.
[Dailey 1983] Dailey, H.A.; Fleming, J.E. Bovine ferrochelatase. Kinetic analysis of inhibition by N-methylprotoporphyrin, manganese, and heme (1983), J. Biol. Chem., 258, 11453-11459.
[Camadro 1984] Camadro, J.M.; Ibraham, N.G.; Levere, R.D. Kinetic studies of human liver ferrochelatase. Role of endogenous metals (1984), J. Biol. Chem., 259, 5678-5682.
[Hanson 1984] Hanson, J.W.; Dailey, H.A. Purification and characterization of chicken erythrocyte ferrochelatase (1984), Biochem. J., 222, 695-700.
[De Matteis 1985] De Matteis, F.; Gibbs, A.H.; Harvey, C. Studies on the inhibition of ferrochelatase by N-alkylated dicarboxylic porphyrins. Steric factors involved and evidence that the inhibition is reversible (1985), Biochem. J., 226, 537-544.
[Dailey 1986a] Dailey, H.A.; Fleming, J.E.; Harbin, B.M. Ferrochelatase from Rhodopseudomonas sphaeroides: substrate specificity and role of sulfhydryl and arginyl residues (1986), J. Bacteriol., 165, 1-5.
[Dailey 1986b] Dailey, H.A. Purification and characterization of bacterial ferrochelatase (1986), Methods Enzymol., 123, 408-415.
[Ferreira 1987] Ferreira, G.C.; Dailey, H.A. Reconstitution of the two terminal enzymes of the heme biosynthetic pathway into phospholipid vesicles (1987), J. Biol. Chem., 262, 4407-4412.
[Day 1998] Day, A.L.; Parsons, B.M.; Dailey, H.A. Cloning and characterization of Gallus and Xenopus ferrochelatases: presence of the [2Fe-2S] cluster in nonmammalian ferrochelatase (1998), Arch. Biochem. Biophys., 359, 160-169.
[Lloyd 1996] Lloyd, S.G.; Franco, R.; Moura, J.J.G.; Moura, I.; Ferreira, G.C.; Huynh, B.H. Functional necessity and physiochemical characteristics of the [2FE-2S] cluster in mammalian ferrochelatase (1996), J. Am. Chem. Soc., 118, 9892-9900.
[Dailey 1994] Dailey, H.A.; Sellers, V.M.; Dailey, T.A. Mammalian ferrochelatase. Expression and characterization of normal and two human protoporphyric ferrochelatases (1994), J. Biol. Chem., 269, 390-395.
[Wang 1999] Wang, K.F.; Wu, C.K.; Sellers, V.M.; Rose, J.P.; Wang, B.C.; Dailey, H.A. Purification, crystallization and preliminary x-ray analysis of Drosophila melanogaster ferrochelatase (1999), Acta Crystallogr. Sect. D, 55, 1201-1203.
[Hansson 1994] Hansson, M.; Hederstedt, L. Purification and characterisation of a water-soluble ferrochelatase from Bacillus subtilis (1994), Eur. J. Biochem., 220, 201-208.
[Jacobs 1998] Jacobs, J.M.; Sinclair, P.R.; Sinclair, J.F.; Gorman, N.; Walton, H.S.; Wood, S.G.; Nichols, C. Formation of zinc protoporphyrin in cultured hepatocytes: effects of ferrochelatase inhibition, iron chelation or lead (1998), Toxicology, 125, 95-105.
[Straka 1991] Straka, J.G.; Hill, H.D.; Krikava, J.M.; Kools A.M.; Bloomer, J.R. Immunochemical studies of ferrochelatase protein: characterization of the normal and mutant protein in bovine and human protoporphyria (1991), Am. J. Hum. Genet., 48, 72-78.
[Hansson 1995] Hansson, M.; Al-Karadaghi, S. Purification, crystallization, and preliminary X-ray analysis of Bacillus subtilis ferrochelatase (1995), Proteins Struct. Funct. Genet., 23, 607-609.
[Sellers 1998] Sellers, V.M.; Wang, K.F.; Johnson, M.K.; Dailey, H.A. Evidence that the fourth ligand to the [2Fe-2S] cluster in animal ferrochelatase is a cysteine. Characterization of the enzyme from Drosophila melanogaster (1998), J. Biol. Chem., 273, 22311-22316.
[Sellers 1997] Sellers, V.M.; Dailey, H.A. Expression, purification, and characterization of recombinant mammalian ferrochelatase (1997), Methods Enzymol., 281, 378-387.
[Nakahashi 1990] Nakahashi, Y.; Taketani, S.; Sameshima, Y.; Tokunaga, R. Characterization of ferrochelatase in kidney and erythroleukemia cells (1990), Biochim. Biophys. Acta, 1037, 321-327.
[Blom 1990] Blom, C.; Klasen, E.C.; Van Steveninck, J. Different characteristics of ferrochelatase in cultured fibroblasts of erythropoietic protoporphyria patients and normal controls (1990), Biochim. Biophys. Acta, 1039, 339-342.
[Miyamoto 1994] Miyamoto, K.; Kanaya, S.; Morikawa, K.; Inokuchi, H. Overproduction, purification, and characterization of ferrochelatase from Escherichia coli (1994), J. Biochem., 115, 545-551.
[Okuda 1994] Okuda, M.; Kohno, H.; Furukawa, T.; Tokunaga, R.; Taketani, S. Overexpression in Escherichia coli, and one-step purification of the human recombinant ferrochelatase (1994), Biochim. Biophys. Acta, 1200, 123-128.
[Gora 1996] Gora, M.; Chacinska, A.; Rytka, F.; Labbe-Bois, R. Isolation and functional characterization of mutant ferrochelatases in Saccharomyces cerevisiae (1996), Biochimie, 78, 144-152.
[Frustaci 1992] Frustaci, J.M.; O'Brian, M.R. Characterization of a Bradyrhizobium japonicum ferrochelatase mutant and isolation of the hemH gene (1992), J. Bacteriol., 174, 4223-4229.
[Gora 1999] Gora, M.; Rytka, J.; Labbe-Bois, R. Activity and cellular location in Saccharomyces cerevisiae of chimeric mouse/yeast and Bacillus subtilis/yeast ferrochelatases (1999), Arch. Biochem. Biophys., 361, 231-240.
[Grzybowska 2002] Grzybowska, E.; Gora, M.; Plochocka, D.; Rytka, J. Saccharomyces cerevisiae ferrochelatase forms a homodimer (2002), Arch. Biochem. Biophys., 398, 170-178.
[Franco 2001] Franco, R.; Pereira, A.S.; Tavares, P.; Mangravita, A.; Barber, M.J.; Moura, I.; Ferreira, G.C. Substitution of murine ferrochelatase glutamate-287 with glutamine or alanine leads to porphyrin substrate-bound variants (2001), Biochem. J., 356, 217-222.
[Cornah 2002] Cornah, J.E.; Roper, J.M.; Pal Singh, D.; Smith, A.G. Measurement of ferrochelatase activity using a novel assay suggests that plastids are the major site of haem biosynthesis in both photosynthetic and non-photosynthetic cells of pea (Pisum sativum L.) (2002), Biochem. J., 362, 423-432.
[Franco 2000] Franco, R.; Ma, J.G.; Lu, Y.; Ferreira, G.C.; Shelnutt, J.A. Porphyrin interactions with wild-type and mutant mouse ferrochelatase (2000), Biochemistry, 39, 2517-2529.
[BRENDA reference 650118] BRENDA reference 650118 
[Lu 2002] Lu, Y.; Sousa, A.; Franco, R.; Mangravita, A.; Ferreira, G.C.; Moura, I.; Shelnutt, J.A. Binding of protoporphyrin IX and metal derivatives to the active site of wild-type mouse ferrochelatase at low porphyrin-to-protein ratios (2002), Biochemistry, 41, 8253-8262.
[Dailey 2000] Dailey, H.A.; Dailey, T.A.; Wu, C.K.; Medlock, A.E.; Wang, K.F.; Rose, J.P.; Wang, B.C. Ferrochelatase at the millennium: structures, mechanisms and [2Fe-2S] clusters (2000), Cell. Mol. Life Sci., 57, 1909-1926.
[Schlor 2000] Schlor, S.; Herbert, M.; Rodenburg, M.; Blass, J.; Reidl, J. Characterization of ferrochelatase (hemH) mutations in Haemophilus influenzae (2000), Infect. Immun., 68, 3007-3009.
[Almiron 2001] Almiron, M.; Martinez, M.; Sanjuan, N.; Ugalde, R.A. Ferrochelatase is present in Brucella abortus and is critical for its intracellular survival and virulence (2001), Infect. Immun., 69, 6225-6230.
[Ferreira 1999] Ferreira, G.C. Ferrochelatase (1999), Int. J. Biochem. Cell Biol., 31, 995-1000.
[Olsson 2002] Olsson, U.; Billberg, A.; Sjovall, S.; Al-Karadaghi, S.; Hansson, M. In vivo and in vitro studies of Bacillus subtilis ferrochelatase mutants suggest substrate channeling in the heme biosynthesis pathway (2002), J. Bacteriol., 184, 4018-4024.
[Lecerof 2000] Lecerof, D.; Fodje, M.; Hansson, A.; Hansson, M.; Al-Karadaghi, S. Structural and mechanistic basis of porphyrin metallation by ferrochelatase (2000), J. Mol. Biol., 297, 221-232.
[Leung 2001] Leung, Y.K.; Ho, J.W. Purification and properties of ferrochelatase from Chironomidae larvae (2001), Mol. Cell. Biochem., 220, 161-167.
[Wu 2001] Wu, C.K.; Dailey, H.A.; Rose, J.P.; Burden, A.; Sellers, V.M.; Wang, B.C. The 2.0 A structure of human ferrochelatase, the terminal enzyme of heme biosynthesis (2001), Nat. Struct. Biol., 8, 156-160.
[Suzuki 2000] Suzuki, T.; Masuda, T.; Inokuchi, H.; Shimada, H.; Ohta, H.; Takamiya, K. Overexpression, enzymatic properties and tissue localization of a ferrochelatase of cucumber (2000), Plant Cell Physiol., 41, 192-199.
[Masuda 2003] Masuda, T.; Suzuki, T.; Shimada, H.; Ohta, H.; Takamiya, K. Subcellular localization of two types of ferrochelatase in cucumber (2003), Planta, 217, 602-609.
[Varadharajan 2004] Varadharajan, S.; Sagar, B.K.; Rangarajan, P.N.; Padmanaban, G. Localization of ferrochelatase in Plasmodium falciparum (2004), Biochem. J., 384, 429-436.
[Franco 2005] Franco, R.; Bai, G.; Prosinecki, V.; Abrunhosa, F.; Ferreira, G.C.; Bastos, M. Porphyrin-substrate binding to murine ferrochelatase: effect on the thermal stability of the enzyme (2005), Biochem. J., 386, 599-605.
[Shi 2006a] Shi, Z.; Franco, R.; Haddad, R.; Shelnutt, J.A.; Ferreira, G.C. The conserved active-site loop residues of ferrochelatase induce porphyrin conformational changes necessary for catalysis (2006), Biochemistry, 45, 2904-2912.
[Najahi-Missaoui 2005] Najahi-Missaoui, W.; Dailey, H.A. Production and characterization of erythropoietic protoporphyric heterodimeric ferrochelatases (2005), Blood, 106, 1098-1104.
[Kwon 2004] Kwon, S.J.; Petri, R.; DeBoer, A.L.; Schmidt-Dannert, C. A high-throughput screen for porphyrin metal chelatases: application to the directed evolution of ferrochelatases for metalloporphyrin biosynthesis (2004), ChemBioChem, 5, 1069-1074.
[Ohgari 2005] Ohgari, Y.; Sawamoto, M.; Yamamoto, M.; Kohno, H.; Taketani, S. Ferrochelatase consisting of wild-type and mutated subunits from patients with a dominant-inherited disease, erythropoietic protoporphyria, is an active but unstable dimer (2005), Hum. Mol. Genet., 14, 327-334.
[Shi 2004] Shi, Z.; Ferreira, G.C. Probing the active site loop motif of murine ferrochelatase by random mutagenesis (2004), J. Biol. Chem., 279, 19977-19986.
[Lange 2004] Lange, H.; Muhlenhoff, U.; Denzel, M.; Kispal, G.; Lill, R. The heme synthesis defect of mutants impaired in mitochondrial iron-sulfur protein biogenesis is caused by reversible inhibition of ferrochelatase (2004), J. Biol. Chem., 279, 29101-29108.
[Sobotka 2005] Sobotka, R.; Komenda, J.; Bumba, L.; Tichy, M. Photosystem II assembly in CP47 mutant of Synechocystis sp. PCC 6803 is dependent on the level of chlorophyll precursors regulated by ferrochelatase (2005), J. Biol. Chem., 280, 31595-31602.
[Hansson 2006] Hansson, M.D.; Lindstam, M.; Hansson, M. Crosstalk between metal ions in Bacillus subtilis ferrochelatase (2006), J. Biol. Inorg. Chem., 11, 325-333.
[Shipovskov 2005] Shipovskov, S.; Karlberg, T.; Fodje, M.; Hansson, M.D.; Ferreira, G.C.; Hansson, M.; Reimann, C.T.; Al-Karadaghi, S. Metallation of the transition-state inhibitor N-methyl mesoporphyrin by ferrochelatase: implications for the catalytic reaction mechanism (2005), J. Mol. Biol., 352, 1081-1090.
[Leung 2004] Leung, Y.K.; Wong, K.F.; Lee, H.K.; Ho, J.W. Cloning and characterization of chironomidae ferrochelatase: copper activation of the purified ferrochelatase (2004), Mol. Cell. Biochem., 262, 225-231.
[van Lis 2005] van Lis, R.; Atteia, A.; Nogaj, L.A.; Beale, S.I. Subcellular localization and light-regulated expression of protoporphyrinogen IX oxidase and ferrochelatase in Chlamydomonas reinhardtii (2005), Plant Physiol., 139, 1946-1958.
[Shepherd 2006] Shepherd, M.; Dailey, T.A.; Dailey, H.A. A new class of [2Fe-2S]-cluster-containing protoporphyrin (IX) ferrochelatases (2006), Biochem. J., 397, 47-52.
[Shi 2006b] Shi, Z.; Ferreira, G.C. Modulation of inhibition of ferrochelatase by N-methylprotoporphyrin (2006), Biochem. J., 399, 21-28.
[Taketani 2007] Taketani, S.; Ishigaki, M.; Mizutani, A.; Uebayashi, M.; Numata, M.; Ohgari, Y.; Kitajima, S. Heme synthase (ferrochelatase) catalyzes the removal of iron from heme and demetalation of metalloporphyrins (2007), Biochemistry, 46, 15054-15061.
[Hoggins 2007] Hoggins, M.; Dailey, H.A.; Hunter, C.N.; Reid, J.D. Direct measurement of metal ion chelation in the active site of human ferrochelatase (2007), Biochemistry, 46, 8121-8127.
[Hansson 2007] Hansson, M.D.; Karlberg, T.; Rahardja, M.A.; Al-Karadaghi, S.; Hansson, M. Amino acid residues His183 and Glu264 in Bacillus subtilis ferrochelatase direct and facilitate the insertion of metal ion into protoporphyrin IX (2007), Biochemistry, 46, 87-94.
[Bencze 2007] Bencze, K.Z.; Yoon, T.; Millan-Pacheco, C.; Bradley, P.B.; Pastor, N.; Cowan, J.A.; Stemmler, T.L. Human frataxin: Iron and ferrochelatase binding surface (2007), Chem. Commun. (Camb. ), 18, 1798-1800.
[Sobotka 2008] Sobotka, R.; McLean, S.; Zuberova, M.; Hunter, C.N.; Tichy, M. The C-terminal extension of ferrochelatase is critical for enzyme activity and for functioning of the tetrapyrrole pathway in Synechocystis PCC 6803 (2008), J. Bacteriol., 6, 2086-2095.
[Medlock 2007a] Medlock, A.E.; Dailey, T.A.; Ross, T.A.; Dailey, H.A.; Lanzilotta, W.N. A pi-helix switch selective for porphyrin deprotonation and product release in human ferrochelatase (2007), J. Mol. Biol., 373, 1006-1016.
[Cobbold 2006] Cobbold, C.; Roberts, A.; Badminton, M. Erythropoietic protoporphyria: a functional analysis of the leader sequence of human ferrochelatase (2006), Mol. Genet. Metab., 89, 227-232.
[Medlock 2007b] Medlock, A.; Swartz, L.; Dailey, T.A.; Dailey, H.A.; Lanzilotta, W.N. Substrate interactions with human ferrochelatase (2007), Proc. Natl. Acad. Sci. USA, 104, 1789-1793.
[Wong 2006] Wong, K.F.; Ho, J.W. Identification of histidine-60 interaction with copper in activation of Chironomidae ferrochelatase (2006), Protein Pept. Lett., 13, 443-446.
[Chen 2010] Chen, W.; Dailey, H.A.; Paw, B.H. Ferrochelatase forms an oligomeric complex with mitoferrin-1 and Abcb10 for erythroid heme biosynthesis (2010), Blood, 116, 628-630.
[Amo 2009] Amo, T.; Kawanishi, N.; Uchida, M.; Fujita, H.; Oyanagi, E.; Utsumi, T.; Ogino, T.; Inoue, K.; Shuin, T.; Utsumi, K.; Sasaki, J. Mechanism of cell death by 5-aminolevulinic acid-based photodynamic action and its enhancement by ferrochelatase inhibitors in human histiocytic lymphoma cell line U937 (2009), Cell Biochem. Funct., 27, 503-515.
[Schimmel 2009] Schimmel, R.J.; Van Tuyll Van Serooskerke, A.M.; Bladergroen, R.S.; Van Steensel, A.M.; van Geel, M.; Pasmans, S.G.; Frank, J. Exclusion of ferrochelatase gene mutations in patients with seasonal palmoplantar keratoderma (2009), Cell. Mol. Biol. (Noisy-le-grand), 55, 111-117.
[Delaby 2009] Delaby, C.; Lyoumi, S.; Ducamp, S.; Martin-Schmitt, C.; Gouya, L.; Deybach, J.C.; Beaumont, C.; Puy, H. Excessive erythrocyte PPIX influences the hematologic status and iron metabolism in patients with dominant erythropoietic protoporphyria (2009), Cell. Mol. Biol. (Noisy-le-grand), 55, 45-52.
[Davidson 2009] Davidson, R.E.; Chesters, C.J.; Reid, J.D. Metal ion selectivity and substrate inhibition in the metal ion chelation catalyzed by human ferrochelatase (2009), J. Biol. Chem., 284, 33795-33799.
[Medlock 2009] Medlock, A.E.; Carter, M.; Dailey, T.A.; Dailey, H.A.; Lanzilotta, W.N. Product release rather than chelation determines metal specificity for ferrochelatase (2009), J. Mol. Biol., 393, 308-319.
[Miyake 2009] Miyake, M.; Ishii, M.; Kawashima, K.; Kodama, T.; Sugano, K.; Fujimoto, K.; Hirao, Y. siRNA-mediated knockdown of the heme synthesis and degradation pathways: modulation of treatment effect of 5-aminolevulinic acid-based photodynamic therapy in urothelial cancer cell lines (2009), Photochem. Photobiol., 85, 1020-1027.
[Sudhamsu 2010] Sudhamsu, J.; Kabir, M.; Airola, M.V.; Patel, B.A.; Yeh, S.R.; Rousseau, D.L.; Crane, B.R. Co-expression of ferrochelatase allows for complete heme incorporation into recombinant proteins produced in E. coli (2010), Protein Expr. Purif., 73, 78-82.
[Chau 2010] Chau, T.T.; Ishigaki, M.; Kataoka, T.; Taketani, S. Porcine ferrochelatase: the relationship between iron-removal reaction and the conversion of heme to Zn-protoporphyrin (2010), Biosci. Biotechnol. Biochem., 74, 1415-1420.
[Crooks 2010] Crooks, D.; Ghosh, M.; Haller, R.; Tong, W.; Rouault, T. Posttranslational stability of the heme biosynthetic enzyme ferrochelatase is dependent on iron availability and intact iron-sulfur cluster assembly machinery (2010), Blood, 115, 860-869.
[Woodson 2011] Woodson, J.D.; Perez-Ruiz, J.M.; Chory, J. Heme synthesis by plastid ferrochelatase I regulates nuclear gene expression in plants (2011), Curr. Biol., 21, 897-903.
[Asuru 2011] Asuru, A.; Busenlehner, L. Analysis of human ferrochelatase iron binding via amide hydrogen/deuterium exchange mass spectrometry (2011), Int. J. Mass Spectrom., 302, 76-84.
[Hunter 2010] Hunter, G.; Ferreira, G. Identification and characterization of an inhibitory metal ion-binding site in ferrochelatase (2010), J. Biol. Chem., 285, 41836-41841.
[Hansson 2011] Hansson, M.D.; Karlberg, T.; Soederberg, C.A.; Rajan, S.; Warren, M.J.; Al-Karadaghi, S.; Rigby, S.E.; Hansson, M. Bacterial ferrochelatase turns human: Tyr13 determines the apparent metal specificity of Bacillus subtilis ferrochelatase (2011), J. Biol. Inorg. Chem., 16, 235-242.
[Kang 2010] Kang, K.; Lee, K.; Park, S.; Lee, S.; Kim, Y.; Back, K. Overexpression of rice ferrochelatase I and II leads to increased susceptibility to oxyfluorfen herbicide in transgenic rice (2010), J. Plant Biol., 53, 291-296.
[Hunter 2011] Hunter, G.A.; Al-Karadaghi, S.; Ferreira, G.C. Ferrochelatase: the convergence of the porphyrin biosynthesis and iron transport pathways (2011), J. Porphyr. Phthalocyanines, 15, 350-356.
[Idnurm 2010] Idnurm, A.; Heitman, J. Ferrochelatase is a conserved downstream target of the blue light-sensing White collar complex in fungi (2010), Microbiology, 156, 2393-2407.
[Sobotka 2011] Sobotka, R.; Tichy, M.; Wilde, A.; Hunter, C.N. Functional assignments for the carboxyl-terminal domains of the ferrochelatase from Synechocystis PCC 6803: the CAB domain plays a regulatory role, and region II is essential for catalysis (2011), Plant Physiol., 155, 1735-1747.
[McIntyre 2011] McIntyre, N.R.; Franco, R.; Shelnutt, J.A.; Ferreira, G.C. Nickel(II) chelatase variants directly evolved from murine ferrochelatase: porphyrin distortion and kinetic mechanism (2011), Biochemistry, 50, 1535-1544.
[Asuru 2012] Asuru, A.P.; An, M.; Busenlehner, L.S. Dissection of porphyrin-induced conformational dynamics in the heme biosynthesis enzyme ferrochelatase (2012), Biochemistry, 51, 7116-7127.
[Chau 2011] Chau, T.T.; Ishigaki, M.; Kataoka, T.; Taketani, S. Ferrochelatase catalyzes the formation of Zn-protoporphyrin of dry-cured ham via the conversion reaction from heme in meat (2011), J. Agric. Food Chem., 59, 12238-12245.
[Wang 2013a] Wang, Y.; Wu, J.; Ju, J.; Shen, Y. Investigation by MD simulation of the key residues related to substrate-binding and heme-release in human ferrochelatase (2013), J. Mol. Model., 19, 2509-2518.
[Wang 2013b] Wang, Y.; Shen, Y. Is it possible for Fe2+ to approach protoporphyrin IX from the side of Tyr-13 in Bacillus subtilis ferrochelatase? An answer from QM/MM study (2013), J. Mol. Model., 19, 963-971.
[Scharfenberg 2015] Scharfenberg, M.; Mittermayr, L.; Von Roepenack-Lahaye, E.; Schlicke, H.; Grimm, B.; Leister, D.; Kleine, T. Functional characterization of the two ferrochelatases in Arabidopsis thaliana (2015), Plant Cell Environ., 38, 280-98.
[Watanabe 2013] Watanabe, S.; Hanaoka, M.; Ohba, Y.; Ono, T.; Ohnuma, M.; Yoshikawa, H.; Taketani, S.; Tanaka, K. Mitochondrial localization of ferrochelatase in a red alga Cyanidioschyzon merolae (2013), Plant Cell Physiol., 54, 1289-1295.
[Storm 2013] Storm, P.; Tibiletti, T.; Hall, M.; Funk, C. Refolding and enzyme kinetic studies on the ferrochelatase of the cyanobacterium Synechocystis sp. PCC 6803 (2013), PLoS ONE, 8, e55569.
[McNicholas 1997] McNicholas, P.M.; Javor, G.; Darie, S.; Gunsalus, R.P. Expression of the heme biosynthetic pathway genes hemCD, hemH, hemM, and hemA of Escherichia coli (1997), FEMS Microbiol. Lett., 146, 143-148.
[Baysse 2001] Baysse, C.; Matthijs, S.; Pattery, T.; Cornelis, P. Impact of mutations in hemA and hemH genes on pyoverdine production by Pseudomonas fluorescens ATCC17400 (2001), FEMS Microbiol. Lett., 205, 57-63.
[Dailey 2015] Dailey, H.A.; Gerdes, S.; Dailey, T.A.; Burch, J.S.; Phillips, J.D. Noncanonical coproporphyrin-dependent bacterial heme biosynthesis pathway that does not use protoporphyrin (2015), Proc. Natl. Acad. Sci. USA, 112, 2210-2215.
[Qiu 2016] Qiu, D.; Xie, M.; Dai, J.; An, W.; Wei, H.; Tian, C.; Kempher, M.L.; Zhou, A.; He, Z.; Gu, B.; Zhou, J. Differential regulation of the two ferrochelatase paralogues in Shewanella loihica PV-4 in response to environmental stresses (2016), Appl. Environ. Microbiol., 82, 5077-5088 .
[Kim 2018] Kim, H.; Kim, H.; Lee, J.K. Biochemical characterization of protoporphyrinogen dehydrogenase and protoporphyrin ferrochelatase of Vibrio vulnificus and the critical complex formation between these enzymes (2018), Biochim. Biophys. Acta, 1862, 2674-2687 .
[Armas 2019] Armas, A.; Balparda, M.; Terenzi, A.; Busi, M.; Pagani, M.; Gomez-Casati, D. Ferrochelatase activity of plant frataxin (2019), Biochimie, 156, 118-122 .
[Wu 2016] Wu, J.; Wen, S.; Zhou, Y.; Chao, H.; Shen, Y. Human ferrochelatase insights for the mechanism of ferrous iron approaching protoporphyrin IX by QM/MM and QTCP free energy studies (2016), J. Chem. Inf. Model., 56, 2421-2433 .
[Nakai 2016] Nakai, Y.; Tatsumi, Y.; Miyake, M.; Anai, S.; Kuwada, M.; Onishi, S.; Chihara, Y.; Tanaka, N.; Hirao, Y.; Fujimoto, K. Expression of ferrochelatase has a strong correlation in protoporphyrin IX accumulation with photodynamic detection of bladder cancer (2016), Photodiagnosis Photodyn. Ther., 13, 225-232 .
[Hey 2016] Hey, D.; Ortega-Rodes, P.; Fan, T.; Schnurrer, F.; Brings, L.; Hedtke, B.; Grimm, B. Transgenic tobacco lines expressing sense or antisense FERROCHELATASE 1 RNA show modified ferrochelatase activity in roots and provide experimental evidence for dual localization of ferrochelatase 1 (2016), Plant Cell Physiol., 57, 2576-2585 .
[Medlock 2021] Medlock, A.E.; Najahi-Missaoui, W.; Shiferaw, M.T.; Albetel, A.N.; Lanzilotta, W.N.; Dailey, H.A. Insight into the function of active site residues in the catalytic mechanism of human ferrochelatase (2021), Biochem. J., 478, 3239-3252 .
[Lemke 2021] Lemke, M.D.; Fisher, K.E.; Kozlowska, M.A.; Tano, D.W.; Woodson, J.D. The core autophagy machinery is not required for chloroplast singlet oxygen-mediated cell death in the Arabidopsis thaliana plastid ferrochelatase two mutant (2021), BMC Plant Biol., 21, 342 .
[Maio 2019] Maio, N.; Kim, K.S.; Holmes-Hampton, G.; Singh, A.; Rouault, T.A. Dimeric ferrochelatase bridges ABCB7 and ABCB10 homodimers in an architecturally defined molecular complex required for heme biosynthesis (2019), Haematologica, 104, 1756-1767 .
[Pazdernik 2019] Pazdernik, M.; Mares, J.; Pilny, J.; Sobotka, R. The antenna-like domain of the cyanobacterial ferrochelatase can bind chlorophyll and carotenoids in an energy-dissipative configuration (2019), J. Biol. Chem., 294, 11131-11143 .
[Fan 2019] Fan, T.; Roling, L.; Meiers, A.; Brings, L.; Ortega-Rodes, P.; Hedtke, B.; Grimm, B. Complementation studies of the Arabidopsis fc1 mutant substantiate essential functions of ferrochelatase 1 during embryogenesis and salt stress (2019), Plant Cell Environ., 42, 618-632 .
[Fisher 2021] Fisher, K.E.; Krishnamoorthy, P.; Joens, M.S.; Chory, J.; Fitzpatrick, J.A.J.; Woodson, J.D. Singlet oxygen leads to structural changes to chloroplasts during their degradation in the Arabidopsis thaliana plastid ferrochelatase two mutant (2021), Plant Cell Physiol., 2021, pcab167 .
[Abril 2022] Abril, B.; Sanchez-Torres, E.; Bou, R.; Benedito, J.; Garcia-Perez, J. Influence of pork liver drying on ferrochelatase activity for zinc protoporphyrin formation (2022), LWT-Food Sci. Technol., 171, 114128.
[Mansi 2022] Mansi, M.; Howley, R.; Chen, B. Methods to measure the inhibition of ABCG2 transporter and ferrochelatase activity to enhance aminolevulinic acid-protoporphyrin IX fluorescence-guided tumor detection and resection (2022), Methods Mol. Biol., 2394, 823-835.
[Abril 2021] Abril, B.; Sanchez-Torres, E.A.; Bou, R.; Garcia-Perez, J.V.; Benedito, J. Ultrasound intensification of ferrochelatase extraction from pork liver as a strategy to improve ZINC-protoporphyrin formation (2021), Ultrason. Sonochem., 78, 105703.